Pathway: acetyl-CoA biosynthesis
Organism: Syntrophobacter fumaroxidans (strain DSM 10017 / MPOB)

Class: Metabolic intermediate biosynthesis

Sub-pathway: acetyl-CoA from acetate
Step 1 of 2: Acetate kinase, gene ackA (Sfum_1473), UniProt A0LIB0, EC 2.7.2.1
  acetate + ATP = acetyl phosphate + ADP [RHEA:11352]
  Cofactors: Mg(2+), Mn(2+)
  Location: Cytoplasm
  Evidence for the pathway: by sequence model
